1,2,3-tri-(9Z,12Z)-octadecadienoylglycerol + H2O = 2,3-di-(9Z,12Z)-octadecadienoyl-sn-glycerol + (9Z,12Z)-octadecadienoate + H(+)
Rhea reaction RHEA:38407

Left side:
- 1,2,3-tri-(9Z,12Z)-octadecadienoylglycerol [1,2,3-trilinoleoylglycerol]: CHEBI:75844; formula C57H98O6, charge 0; SMILES CCCCC/C=C\C/C=C\CCCCCCCC(=O)OCC(COC(=O)CCCCCCC/C=C\C/C=C\CCCCC)OC(=O)CCCCCCC/C=C\C/C=C\CCCCC
- H2O [water]: CHEBI:15377; formula H2O, charge 0; SMILES O
Right side:
- 2,3-di-(9Z,12Z)-octadecadienoyl-sn-glycerol [2,3-dilinoleoyl-sn-glycerol]: CHEBI:75854; formula C39H68O5, charge 0; SMILES CCCCC/C=C\C/C=C\CCCCCCCC(=O)OC[C@@H](CO)OC(=O)CCCCCCC/C=C\C/C=C\CCCCC
- (9Z,12Z)-octadecadienoate [linoleate]: CHEBI:30245; formula C18H31O2, charge -1; SMILES CCCCC/C=C\C/C=C\CCCCCCCC(=O)[O-]
- H(+) [hydron]: CHEBI:15378; formula H, charge 1; SMILES [H+]
Reaction SMILES (left to right): CCCCC/C=C\C/C=C\CCCCCCCC(=O)OCC(COC(=O)CCCCCCC/C=C\C/C=C\CCCCC)OC(=O)CCCCCCC/C=C\C/C=C\CCCCC.[H]O[H]>>CCCCC/C=C\C/C=C\CCCCCCCC(=O)OC[C@@H](CO)OC(=O)CCCCCCC/C=C\C/C=C\CCCCC.CCCCC/C=C\C/C=C\CCCCCCCC(=O)[O-].[H+]
Status: approved, chemically balanced.
Gene Ontology function: GO:0004806 triacylglycerol lipase activity
Specific form of: a triacyl-sn-glycerol + H2O = a 2,3-diacyl-sn-glycerol + a fatty acid + H(+) (RHEA:38499)

Enzymes curated in Swiss-Prot (4 proteins, 4 organisms):
- Mus musculus (Mouse): Pnpla2, Patatin-like phospholipase domain-containing protein 2 (Q8BJ56; physiological direction left-to-right; experimental; PMID:23066022)
- Bos taurus (Bovine): PNPLA2, Patatin-like phospholipase domain-containing protein 2 (Q2KI18; physiological direction left-to-right; by similarity)
- Homo sapiens (Human): PNPLA2, Patatin-like phospholipase domain-containing protein 2 (Q96AD5; physiological direction left-to-right; by similarity)
- Rattus norvegicus (Rat): Pnpla2, Patatin-like phospholipase domain-containing protein 2 (P0C548; physiological direction left-to-right; by similarity)

Literature: PMID:23066022
